Pathway figure: Schematic diagram
Paper: Heterogeneity of subsets in glioblastoma mediated by Smad3 palmitoylation. Xiaoqing Fan, et al. Oncogenesis. 2021 Oct;10(10):72. PMC8551152, F6
Text mining of the figure suggests these Homo sapiens genes: IDH1, HIF1A, TGFB1, E2F4, SMAD3, CD44, CHI3L1, BCL3, TIMP1, ZDHHC19

Caption: IDH1 mutation suppressed the TGF-β signaling pathway and E2F4 interacted with Smad3 to inhibit expression of mesenchymal markers in the proneural subtype of GBM. However, palmitoylation of Smad3 mediated by palmitoyltransferase ZDHCH19 promoted activation of the TGF-β signaling pathway and its interaction with EP300 to promote expression of mesenchymal markers in the mesenchymal subtype of GBM. GBM glioblastoma, IDH1 isocitrate dehydrogenase 1.
